sodium arsenite (part 27 of 66)
Homo sapiens, Comparative Toxicogenomics Database, MeSH C017947

- [sodium arsenite results in increased abundance of Arsenic] which results in increased expression of INTS6 mRNA (PMID 39836092)
- [sodium arsenite results in increased abundance of Arsenic] which results in decreased expression of INTS8 mRNA (PMID 39836092)
- [[sodium arsenite results in increased abundance of Arsenic] co-treated with [manganese chloride results in increased abundance of Manganese]] results in decreased expression of INVS mRNA (PMID 39836092)
- [sodium arsenite results in increased abundance of Arsenic] which results in decreased expression of INVS mRNA (PMID 39836092)
- [[sodium arsenite results in increased abundance of Arsenic] co-treated with [manganese chloride results in increased abundance of Manganese]] results in decreased expression of IP6K1 mRNA (PMID 39836092)
- [sodium arsenite results in increased abundance of Arsenic] which results in decreased expression of IP6K1 mRNA (PMID 39836092)
- [sodium arsenite results in increased abundance of Arsenic] which results in decreased expression of IP6K2 mRNA (PMID 39836092)
- [[sodium arsenite results in increased abundance of Arsenic] co-treated with [manganese chloride results in increased abundance of Manganese]] results in decreased expression of IQCC mRNA (PMID 39836092)
- [sodium arsenite results in increased abundance of Arsenic] which results in decreased expression of IQCE mRNA (PMID 39836092)
- [[sodium arsenite results in increased abundance of Arsenic] co-treated with [manganese chloride results in increased abundance of Manganese]] results in decreased expression of IQCH mRNA (PMID 39836092)
- [[sodium arsenite results in increased abundance of Arsenic] co-treated with [manganese chloride results in increased abundance of Manganese]] results in decreased expression of IQCK mRNA (PMID 39836092)
- [sodium arsenite results in increased abundance of Arsenic] which results in decreased expression of IQCK mRNA (PMID 39836092)
- [[sodium arsenite results in increased abundance of Arsenic] co-treated with [manganese chloride results in increased abundance of Manganese]] results in decreased expression of IQGAP1 mRNA (PMID 39836092)
- [sodium arsenite results in increased abundance of Arsenic] which results in decreased expression of IQGAP1 mRNA (PMID 39836092)
- [[sodium arsenite results in increased abundance of Arsenic] co-treated with [manganese chloride results in increased abundance of Manganese]] results in decreased expression of IQGAP2 mRNA (PMID 39836092)
- [sodium arsenite results in increased abundance of Arsenic] which results in decreased expression of IQGAP2 mRNA (PMID 39836092)
- ferrostatin-1 inhibits the reaction [[sodium arsenite results in increased abundance of Arsenic] which results in increased expression of IREB2 protein] (PMID 37879473)
- salvianolic acid A inhibits the reaction [[sodium arsenite results in increased abundance of Arsenic] which results in increased expression of IREB2 protein] (PMID 37879473)
- [sodium arsenite results in increased abundance of Arsenic] which results in increased expression of IREB2 protein (PMID 37879473)
- [sodium arsenite co-treated with Tretinoin] results in increased expression of IRF2BP2 protein (PMID 39571964)
- [sodium arsenite results in increased abundance of arsenite] which results in decreased expression of IRF6 mRNA (PMID 32076005)
- [sodium arsenite results in increased abundance of Arsenic] which results in decreased expression of IRF8 mRNA (PMID 39836092)
- [sodium arsenite results in increased abundance of Arsenic] which results in increased expression of ISG20L2 mRNA (PMID 39836092)
- [[sodium arsenite results in increased abundance of Arsenic] co-treated with [manganese chloride results in increased abundance of Manganese]] results in increased expression of ISL2 mRNA (PMID 39836092)
- [sodium arsenite results in increased abundance of Arsenic] which results in increased expression of ISL2 mRNA (PMID 39836092)
- sodium arsenite results in decreased expression of and affects the splicing of ISM2 mRNA (PMID 25879800)
- [[sodium arsenite results in increased abundance of Arsenic] co-treated with [manganese chloride results in increased abundance of Manganese]] results in increased expression of ISOC1 mRNA (PMID 39836092)
- [sodium arsenite results in increased abundance of Arsenic] which results in increased expression of ISOC1 mRNA (PMID 39836092)
- [[sodium arsenite results in increased abundance of Arsenic] co-treated with [manganese chloride results in increased abundance of Manganese]] results in increased expression of ISOC2 mRNA (PMID 39836092)
- [sodium arsenite results in increased abundance of Arsenic] which results in increased expression of ISOC2 mRNA (PMID 39836092)
- [[sodium arsenite results in increased abundance of Arsenic] co-treated with [manganese chloride results in increased abundance of Manganese]] results in decreased expression of ISYNA1 mRNA (PMID 39836092)
- [sodium arsenite results in increased abundance of Arsenic] which results in decreased expression of ISYNA1 mRNA (PMID 39836092)
- [sodium arsenite co-treated with Tretinoin] results in decreased expression of ITFG1 protein (PMID 39571964)
- [[sodium arsenite results in increased abundance of Arsenic] co-treated with [manganese chloride results in increased abundance of Manganese]] results in increased expression of ITFG2 mRNA (PMID 39836092)
- [[sodium arsenite results in increased abundance of Arsenic] co-treated with [manganese chloride results in increased abundance of Manganese]] results in decreased expression of ITGA3 mRNA (PMID 39836092)
- [sodium arsenite results in increased abundance of Arsenic] which results in decreased expression of ITGA3 mRNA (PMID 39836092)
- [sodium arsenite results in increased abundance of Arsenic] which results in decreased expression of ITGA4 mRNA (PMID 39836092)
- [[sodium arsenite results in increased abundance of Arsenic] co-treated with [manganese chloride results in increased abundance of Manganese]] results in decreased expression of ITGA5 mRNA (PMID 39836092)
- [sodium arsenite results in increased abundance of Arsenic] which results in decreased expression of ITGA5 mRNA (PMID 39836092)
- [sodium arsenite co-treated with lead acetate] results in increased expression of ITGAE protein (PMID 38072110)
- [sodium arsenite co-treated with Tretinoin] results in increased expression of ITGAV protein (PMID 39571964)
- [sodium arsenite results in increased abundance of Arsenic] which results in increased expression of ITGAV mRNA (PMID 39836092)
- sodium arsenite results in increased stability of and results in increased expression of ITGB1 protein (PMID 16054901)
- [[sodium arsenite results in increased abundance of Arsenic] co-treated with [manganese chloride results in increased abundance of Manganese]] results in decreased expression of ITGB3BP mRNA (PMID 39836092)
- [sodium arsenite results in increased abundance of Arsenic] which results in decreased expression of ITGB3BP mRNA (PMID 39836092)
- [sodium arsenite co-treated with Cadmium Chloride co-treated with chromic oxide co-treated with chromous chloride co-treated with lead acetate] results in increased expression of ITGB4 mRNA (PMID 12634122)
- sodium arsenite results in decreased expression of and affects the splicing of ITGB4 mRNA (PMID 25879800)
- [sodium arsenite results in increased abundance of Arsenic] which results in increased expression of ITGB5 mRNA (PMID 39836092)
- [sodium arsenite co-treated with lead acetate] results in increased expression of ITM2B protein (PMID 38072110)
- [sodium arsenite results in increased abundance of Arsenic] which results in decreased expression of ITM2C mRNA (PMID 39836092)
- [sodium arsenite co-treated with Tretinoin] results in decreased expression of ITPA protein (PMID 39571964)
- sodium arsenite results in decreased expression of and affects the splicing of ITPR1 mRNA (PMID 25879800)
- [[sodium arsenite results in increased abundance of Arsenic] co-treated with [manganese chloride results in increased abundance of Manganese]] results in decreased expression of ITPR3 mRNA (PMID 39836092)
- [sodium arsenite results in increased abundance of Arsenic] which results in decreased expression of ITPR3 mRNA (PMID 39836092)
- [sodium arsenite results in increased abundance of Arsenic] which results in decreased expression of ITPRID2 mRNA (PMID 39836092)
- [[sodium arsenite results in increased abundance of Arsenic] co-treated with [manganese chloride results in increased abundance of Manganese]] results in decreased expression of ITPRIP mRNA (PMID 39836092)
- [[sodium arsenite results in increased abundance of Arsenic] co-treated with [manganese chloride results in increased abundance of Manganese]] results in decreased expression of ITSN1 mRNA (PMID 39836092)
- sodium arsenite affects the reaction [JUNB protein binds to IVL promoter] (PMID 20006635)
- [sodium arsenite results in increased abundance of arsenite] which results in decreased expression of IVL mRNA (PMID 32076005)
- [sodium arsenite results in increased abundance of Arsenic] which results in decreased expression of IVNS1ABP mRNA (PMID 39836092)
- [[sodium arsenite results in increased abundance of Arsenic] co-treated with [manganese chloride results in increased abundance of Manganese]] results in decreased expression of IWS1 mRNA (PMID 39836092)
- [sodium arsenite results in increased abundance of Arsenic] which results in increased expression of JADE3 mRNA (PMID 39836092)
- [[sodium arsenite results in increased abundance of Arsenic] co-treated with [manganese chloride results in increased abundance of Manganese]] results in decreased expression of JAG1 mRNA (PMID 39836092)
- [sodium arsenite results in increased abundance of Arsenic] which results in decreased expression of JAG1 mRNA (PMID 39836092)
- [[sodium arsenite results in increased abundance of Arsenic] co-treated with [manganese chloride results in increased abundance of Manganese]] results in decreased expression of JAG2 mRNA (PMID 39836092)
- [sodium arsenite results in increased abundance of Arsenic] which results in decreased expression of JAG2 mRNA (PMID 39836092)
- [[sodium arsenite results in increased abundance of Arsenic] co-treated with [manganese chloride results in increased abundance of Manganese]] results in increased expression of JAGN1 mRNA (PMID 39836092)
- sodium arsenite inhibits the reaction [JAK1 protein results in increased phosphorylation of STAT3 protein] (PMID 15116095)
- sodium arsenite results in decreased phosphorylation of and results in decreased activity of JAK1 protein (PMID 15116095)
- [sodium arsenite results in increased abundance of Arsenic] which results in decreased expression of JAK1 mRNA (PMID 39836092)
- Lapatinib inhibits the reaction [sodium arsenite results in increased phosphorylation of JAK2 protein] (PMID 32890875)
- [[sodium arsenite results in increased abundance of Arsenic] co-treated with [manganese chloride results in increased abundance of Manganese]] results in decreased expression of JAK2 mRNA (PMID 39836092)
- [sodium arsenite results in increased abundance of Arsenic] which results in decreased expression of JAK2 mRNA (PMID 39836092)
- sodium arsenite results in increased expression of and results in increased phosphorylation of JAK2 protein (PMID 28444938)
- [[sodium arsenite results in increased abundance of Arsenic] co-treated with [manganese chloride results in increased abundance of Manganese]] results in increased expression of JAZF1 mRNA (PMID 39836092)
- [sodium arsenite results in increased abundance of Arsenic] which results in increased expression of JAZF1 mRNA (PMID 39836092)
- [[sodium arsenite results in increased abundance of Arsenic] co-treated with [manganese chloride results in increased abundance of Manganese]] results in increased expression of JKAMP mRNA (PMID 39836092)
- [sodium arsenite results in increased abundance of Arsenic] which results in increased expression of JKAMP mRNA (PMID 39836092)
- [sodium arsenite results in increased abundance of Arsenic] which results in increased expression of JMJD6 mRNA (PMID 39836092)
- [[sodium arsenite results in increased abundance of Arsenic] co-treated with [manganese chloride results in increased abundance of Manganese]] results in decreased expression of JMJD8 mRNA (PMID 39836092)
- [[sodium arsenite results in increased abundance of Arsenic] co-treated with [manganese chloride results in increased abundance of Manganese]] results in decreased expression of JMY mRNA (PMID 39836092)
- [sodium arsenite results in increased abundance of arsenite] which results in increased expression of JMY mRNA (PMID 38630284)
- [[sodium arsenite results in increased abundance of Arsenic] co-treated with [manganese chloride results in increased abundance of Manganese]] results in decreased expression of JOSD2 mRNA (PMID 39836092)
- [[sodium arsenite results in increased abundance of Arsenic] co-treated with [manganese chloride results in increased abundance of Manganese]] results in increased expression of JPH1 mRNA (PMID 39836092)
- [sodium arsenite results in increased abundance of Arsenic] which results in increased expression of JPH1 mRNA (PMID 39836092)
- Acetylcysteine inhibits the reaction [sodium arsenite results in increased expression of JUN protein] (PMID 20654705)
- JNK-IN-8 inhibits the reaction [sodium arsenite results in increased phosphorylation of JUN protein] (PMID 24184208)
- JUN protein promotes the reaction [sodium arsenite results in increased phosphorylation of RB1 protein] (PMID 21726611)
- JUN protein results in increased susceptibility to sodium arsenite (PMID 21726611)
- pyrazolanthrone inhibits the reaction [sodium arsenite results in decreased expression of JUN protein modified form] (PMID 23219847)
- pyrazolanthrone inhibits the reaction [sodium arsenite results in increased activity of JUN protein] (PMID 23219847)
- pyrazolanthrone inhibits the reaction [sodium arsenite results in increased phosphorylation of JUN protein] (PMID 15028728)
- [sodium arsenite co-treated with monomethylarsonic acid co-treated with Cacodylic Acid] affects the expression of JUN mRNA (PMID 23192986)
- sodium arsenite results in increased expression of and results in increased phosphorylation of JUN protein (PMID 12482858)
- sodium arsenite results in increased phosphorylation of and results in increased activity of JUN protein (PMID 12475910)
- SRSF3 protein modified form affects the reaction [sodium arsenite results in increased expression of JUN protein] (PMID 24284797)
- tetramethylpyrazine inhibits the reaction [sodium arsenite results in increased expression of JUN protein modified form] (PMID 26404762)
- U 0126 inhibits the reaction [sodium arsenite results in increased expression of JUN mRNA] (PMID 12547826)
- [sodium arsenite co-treated with Cadmium Chloride co-treated with chromic oxide co-treated with chromous chloride co-treated with lead acetate] results in increased expression of JUNB mRNA (PMID 12634122)
- sodium arsenite results in increased phosphorylation of and results in increased activity of JUNB protein (PMID 12475910)
- sodium arsenite results in increased phosphorylation of and results in increased activity of JUND protein (PMID 12475910)
- [sodium arsenite co-treated with Tretinoin] results in increased expression of JUP protein (PMID 39571964)
- [[sodium arsenite results in increased abundance of Arsenic] co-treated with [manganese chloride results in increased abundance of Manganese]] results in decreased expression of KANSL3 mRNA (PMID 39836092)
- [sodium arsenite results in increased abundance of Arsenic] which results in decreased expression of KANSL3 mRNA (PMID 39836092)
- [sodium arsenite results in increased abundance of Arsenic] which results in decreased expression of KAT2A mRNA (PMID 39836092)
- [[sodium arsenite results in increased abundance of Arsenic] co-treated with [manganese chloride results in increased abundance of Manganese]] results in decreased expression of KAT2B mRNA (PMID 39836092)
- [sodium arsenite results in increased abundance of Arsenic] which results in decreased expression of KAT2B mRNA (PMID 39836092)
- benzyloxycarbonylleucyl-leucyl-leucine aldehyde inhibits the reaction [sodium arsenite results in decreased expression of KAT5 protein] (PMID 28837777)
- sodium arsenite binds to and results in decreased expression of KAT5 protein (PMID 28837777)
- sodium arsenite inhibits the reaction [4-aminophenylarsenoxide binds to KAT5 protein] (PMID 28837777)
- [[sodium arsenite results in increased abundance of Arsenic] co-treated with [manganese chloride results in increased abundance of Manganese]] results in decreased expression of KAT6B mRNA (PMID 39836092)
- KAT8 protein affects the susceptibility to sodium arsenite (PMID 19732783)
- [[sodium arsenite results in increased abundance of Arsenic] co-treated with [manganese chloride results in increased abundance of Manganese]] results in decreased expression of KATNAL1 mRNA (PMID 39836092)
- [sodium arsenite results in increased abundance of Arsenic] which results in decreased expression of KATNAL1 mRNA (PMID 39836092)
- [[sodium arsenite results in increased abundance of Arsenic] co-treated with [manganese chloride results in increased abundance of Manganese]] results in decreased expression of KBTBD2 mRNA (PMID 39836092)
- [sodium arsenite results in increased abundance of Arsenic] which results in decreased expression of KBTBD4 mRNA (PMID 39836092)
- [[sodium arsenite results in increased abundance of Arsenic] co-treated with [manganese chloride results in increased abundance of Manganese]] results in increased expression of KCNG1 mRNA (PMID 39836092)
- [sodium arsenite results in increased abundance of Arsenic] which results in increased expression of KCNG1 mRNA (PMID 39836092)
- [[sodium arsenite results in increased abundance of Arsenic] co-treated with [manganese chloride results in increased abundance of Manganese]] results in decreased expression of KCNH3 mRNA (PMID 39836092)
- [sodium arsenite results in increased abundance of Arsenic] which results in decreased expression of KCNH3 mRNA (PMID 39836092)
- [sodium arsenite results in increased abundance of Arsenic] which results in increased expression of KCNIP3 mRNA (PMID 39836092)
- [[sodium arsenite results in increased abundance of Arsenic] co-treated with [manganese chloride results in increased abundance of Manganese]] results in decreased expression of KCNMA1 mRNA (PMID 39836092)
- [sodium arsenite results in increased abundance of Arsenic] which results in decreased expression of KCNMA1 mRNA (PMID 39836092)
- Acetylcysteine inhibits the reaction [sodium arsenite results in decreased expression of KCNQ5 mRNA] (PMID 31004932)
- sodium arsenite results in decreased expression of and affects the splicing of KCNV1 mRNA (PMID 25879800)
- sodium arsenite results in decreased expression of and affects the splicing of KCTD12 mRNA (PMID 25879800)
- [sodium arsenite results in increased abundance of Arsenic] which results in decreased expression of KCTD18 mRNA (PMID 39836092)
- [[sodium arsenite results in increased abundance of Arsenic] co-treated with [manganese chloride results in increased abundance of Manganese]] results in increased expression of KDM2A mRNA (PMID 39836092)
- [sodium arsenite results in increased abundance of Arsenic] which results in increased expression of KDM2A mRNA (PMID 39836092)
- [sodium arsenite results in increased abundance of Arsenic] which results in decreased expression of KDM2B mRNA (PMID 39836092)
- [sodium arsenite co-treated with lead acetate] results in decreased expression of KDM3B protein (PMID 38072110)
- [sodium arsenite results in increased abundance of Arsenic] which results in decreased expression of KDM3B mRNA (PMID 39836092)
- [[sodium arsenite results in increased abundance of Arsenic] co-treated with [manganese chloride results in increased abundance of Manganese]] results in increased expression of KDM4A mRNA (PMID 39836092)
- [sodium arsenite results in increased abundance of Arsenic] which results in increased expression of KDM4A mRNA (PMID 39836092)
- [[sodium arsenite results in increased abundance of Arsenic] co-treated with [manganese chloride results in increased abundance of Manganese]] results in increased expression of KDM6B mRNA (PMID 39836092)
- [sodium arsenite results in increased abundance of Arsenic] which results in increased expression of KDM6B mRNA (PMID 39836092)
- Calcitriol promotes the reaction [sodium arsenite results in decreased expression of KEAP1 protein] (PMID 37968493)
- Decitabine inhibits the reaction [sodium arsenite results in decreased expression of KEAP1 protein] (PMID 26409248)
- Decitabine inhibits the reaction [sodium arsenite results in increased methylation of KEAP1 promoter] (PMID 26409248)
- KEAP1 protein promotes the reaction [sodium arsenite results in increased expression of and results in increased activity of NFE2L2 protein] (PMID 23589329)
- sodium arsenite inhibits the reaction [KEAP1 protein mutant form results in increased ubiquitination of NFE2L2 protein] (PMID 18417180)
- sodium arsenite inhibits the reaction [KEAP1 protein results in increased ubiquitination of NFE2L2 protein] (PMID 18417180)
- sodium arsenite promotes the reaction [KEAP1 protein binds to NFE2L2 protein] (PMID 18417180)
- sulforaphane inhibits the reaction [sodium arsenite affects the localization of KEAP1 protein] (PMID 23589329)
- [[sodium arsenite results in increased abundance of Arsenic] co-treated with [manganese chloride results in increased abundance of Manganese]] results in decreased expression of KIAA0513 mRNA (PMID 39836092)
- [sodium arsenite results in increased abundance of Arsenic] which results in decreased expression of KIAA0753 mRNA (PMID 39836092)
- [[sodium arsenite results in increased abundance of Arsenic] co-treated with [manganese chloride results in increased abundance of Manganese]] results in increased expression of KIAA0930 mRNA (PMID 39836092)
- [sodium arsenite results in increased abundance of Arsenic] which results in increased expression of KIAA1143 mRNA (PMID 39836092)
- [sodium arsenite results in increased abundance of Arsenic] which results in increased expression of KIAA1191 mRNA (PMID 39836092)
- [sodium arsenite results in increased abundance of Arsenic] which results in decreased expression of KIAA1549L mRNA (PMID 39836092)
- [sodium arsenite results in increased abundance of Arsenic] which results in decreased expression of KIAA1958 mRNA (PMID 39836092)
- [[sodium arsenite results in increased abundance of Arsenic] co-treated with [manganese chloride results in increased abundance of Manganese]] results in decreased expression of KICS2 mRNA (PMID 39836092)
- [sodium arsenite results in increased abundance of Arsenic] which results in decreased expression of KIF11 mRNA (PMID 39836092)
- [sodium arsenite results in increased abundance of Arsenic] which results in decreased expression of KIF22 mRNA (PMID 39836092)
- [[sodium arsenite results in increased abundance of Arsenic] co-treated with [manganese chloride results in increased abundance of Manganese]] results in decreased expression of KIF24 mRNA (PMID 39836092)
- [sodium arsenite results in increased abundance of Arsenic] which results in decreased expression of KIF24 mRNA (PMID 39836092)
- [sodium arsenite co-treated with Tretinoin] results in decreased expression of KIF2A protein (PMID 39571964)
- [sodium arsenite results in increased abundance of Arsenic] which results in decreased expression of KIF2C mRNA (PMID 39836092)
- [sodium arsenite results in increased abundance of Arsenic] which results in decreased expression of KIF5A mRNA (PMID 39836092)
- [[sodium arsenite results in increased abundance of Arsenic] co-treated with [manganese chloride results in increased abundance of Manganese]] results in decreased expression of KIFC1 mRNA (PMID 39836092)
- [sodium arsenite results in increased abundance of Arsenic] which results in decreased expression of KIFC1 mRNA (PMID 39836092)
- [sodium arsenite results in increased abundance of Arsenic] which results in increased expression of KIN mRNA (PMID 39836092)
- [[sodium arsenite results in increased abundance of Arsenic] co-treated with [manganese chloride results in increased abundance of Manganese]] results in decreased expression of KIRREL3 mRNA (PMID 39836092)
- [[sodium arsenite results in increased abundance of Arsenic] co-treated with [manganese chloride results in increased abundance of Manganese]] results in decreased expression of KIT mRNA (PMID 39836092)
- [sodium arsenite results in increased abundance of Arsenic] which results in decreased expression of KIT mRNA (PMID 39836092)
- [[sodium arsenite results in increased abundance of Arsenic] co-treated with [manganese chloride results in increased abundance of Manganese]] results in increased expression of KITLG mRNA (PMID 39836092)
- [sodium arsenite results in increased abundance of Arsenic] which results in increased expression of KITLG mRNA (PMID 39836092)
- [[sodium arsenite results in increased abundance of Arsenic] co-treated with [manganese chloride results in increased abundance of Manganese]] results in increased expression of KLF11 mRNA (PMID 39836092)
- [sodium arsenite results in increased abundance of Arsenic] which results in decreased expression of KLF12 mRNA (PMID 39836092)
- [[sodium arsenite results in increased abundance of Arsenic] co-treated with [manganese chloride results in increased abundance of Manganese]] results in increased expression of KLF16 mRNA (PMID 39836092)
- [sodium arsenite results in increased abundance of Arsenic] which results in increased expression of KLF16 mRNA (PMID 39836092)
- [sodium arsenite results in increased abundance of Arsenic] which results in decreased expression of KLF2 mRNA (PMID 39836092)
- METTL3 protein promotes the reaction [[sodium arsenite co-treated with Benzo(a)pyrene] results in increased expression of KLF4 protein] (PMID 37972769)
- [[sodium arsenite results in increased abundance of Arsenic] which co-treated with Benzo(a)pyrene] results in increased expression of KLF4 protein (PMID 32802178)
- MCL1 protein affects the reaction [[[sodium arsenite results in increased abundance of Arsenic] which co-treated with Benzo(a)pyrene] results in increased expression of KLF5 protein] (PMID 32802178)
- METTL3 protein promotes the reaction [[sodium arsenite co-treated with Benzo(a)pyrene] results in increased expression of KLF5 protein] (PMID 37972769)
- [sodium arsenite co-treated with Benzo(a)pyrene] results in increased expression of KLF5 protein (PMID 37972769)
- [[sodium arsenite results in increased abundance of Arsenic] which co-treated with Benzo(a)pyrene] results in increased expression of KLF5 protein (PMID 32802178)
- [sodium arsenite results in increased abundance of arsenite] which results in decreased expression of KLF5 mRNA (PMID 32076005)
- [[sodium arsenite results in increased abundance of Arsenic] co-treated with [manganese chloride results in increased abundance of Manganese]] results in decreased expression of KLHDC3 mRNA (PMID 39836092)
- [sodium arsenite results in increased abundance of Arsenic] which results in decreased expression of KLHDC3 mRNA (PMID 39836092)
- [sodium arsenite results in increased abundance of Arsenic] which results in increased expression of KLHL11 mRNA (PMID 39836092)
- [[sodium arsenite results in increased abundance of Arsenic] co-treated with [manganese chloride results in increased abundance of Manganese]] results in increased expression of KLHL18 mRNA (PMID 39836092)
- [sodium arsenite results in increased abundance of Arsenic] which results in increased expression of KLHL18 mRNA (PMID 39836092)
- [[sodium arsenite results in increased abundance of Arsenic] co-treated with [manganese chloride results in increased abundance of Manganese]] results in increased expression of KLHL21 mRNA (PMID 39836092)
- [[sodium arsenite results in increased abundance of Arsenic] co-treated with [manganese chloride results in increased abundance of Manganese]] results in decreased expression of KLHL22 mRNA (PMID 39836092)
- sodium arsenite results in decreased expression of and affects the splicing of KLHL31 mRNA (PMID 25879800)
- [[sodium arsenite results in increased abundance of Arsenic] co-treated with [manganese chloride results in increased abundance of Manganese]] results in increased expression of KLHL36 mRNA (PMID 39836092)
- [sodium arsenite results in increased abundance of Arsenic] which results in increased expression of KLHL8 mRNA (PMID 39836092)
- [[sodium arsenite results in increased abundance of Arsenic] co-treated with [manganese chloride results in increased abundance of Manganese]] results in increased expression of KLHL9 mRNA (PMID 39836092)
- [sodium arsenite results in increased abundance of Arsenic] which results in increased expression of KLHL9 mRNA (PMID 39836092)
- [[sodium arsenite results in increased abundance of Arsenic] co-treated with [manganese chloride results in increased abundance of Manganese]] results in decreased expression of KLK15 mRNA (PMID 39836092)
- [[sodium arsenite results in increased abundance of Arsenic] co-treated with [manganese chloride results in increased abundance of Manganese]] results in decreased expression of KMT2C mRNA (PMID 39836092)
- [sodium arsenite results in increased abundance of Arsenic] which results in decreased expression of KMT2C mRNA (PMID 39836092)
- [sodium arsenite results in increased abundance of Arsenic] which results in increased expression of KMT5A mRNA (PMID 39836092)
- [[sodium arsenite results in increased abundance of Arsenic] co-treated with [manganese chloride results in increased abundance of Manganese]] results in decreased expression of KNL1 mRNA (PMID 39836092)
